EC 2.3.1.284: 3'-(hydroxy)phthioceranyl-2'-palmitoyl(stearoyl)-2-O-sulfo-trehalose (hydroxy)phthioceranyltransferase (BRENDA)
Reaction: 3 3'-(hydroxy)phthioceranyl-2'-palmitoyl(stearoyl)-2-O-sulfo-alpha,alpha-trehalose = + 2 2'-palmitoyl/stearoyl-2-O-sulfo-alpha,alpha-trehalose
Synonyms: chp1, Chp2, diacyltrehalose acyltransferase, rv3822, SL1278 acyltransferase Chp1
MetaCyc pathways: mycobacterial sulfolipid biosynthesis

Seeliger, J.C.; Holsclaw, C.M.; Schelle, M.W.; Botyanszki, Z.; Gilmore, S.A.; Tully, S.E.; Niederweis, M.; Cravatt, B.F.; Leary, J.A.; Bertozzi, C.R. Elucidation and chemical modulation of sulfolipid-1 biosynthesis in Mycobacterium tuberculosis (2012), J. Biol. Chem., 287, 7990-8000 .
Organisms: Mycobacterium tuberculosis, Mycobacterium tuberculosis H37Rv
Protein: chp1 (O07801) [Mycobacterium tuberculosis, Mycobacterium tuberculosis H37Rv]
Substrates and products: 3 3'-(hydroxy)phthioceranyl-2'-palmitoyl(stearoyl)-2-O-sulfo-alpha,alpha-trehalose -> 3,6,6'-tris-(hydroxy)phthioceranyl-2-palmitoyl(stearoyl)-2'-sulfo-alpha-alpha-trehalose + 2 2'-palmitoyl/stearoyl-2-O-sulfo-alpha,alpha-trehalose [Mycobacterium tuberculosis, Mycobacterium tuberculosis H37Rv]
Inhibitors (-): tetrahydrolipstatin (lipase inhibitor tetrahydrolipstatin disrupts Chp1 activity) [Mycobacterium tuberculosis]
Function: physiological function (acyltransferase Chp1 accepts a diacyl sulfolipid and transfers an acyl group regioselectively from one donor substrate molecule to a second acceptor molecule in two successive reactions to yield a tetraacylated product. Chp1 is fully active in vitro, but in Mycobacterium tuberculosis, its function is potentiated by sulfolipid transporter MmpL8) [Mycobacterium tuberculosis]
Localisation: membrane (membrane-associated) [Mycobacterium tuberculosis]
Names used: rv3822 [Mycobacterium tuberculosis]; rv3822 (gene locus name) [Mycobacterium tuberculosis]; SL1278 acyltransferase Chp1 [Mycobacterium tuberculosis]